Organism: Homo sapiens
Source: CORUM
Cell line: human 1321N1 astrocytoma cells
Purification: coimmunoprecipitation; confocal microscopy
Reference: PMID 27129210

Subunits (2):
- CAV1 (caveolin 1): Caveolin-1
- P2RY2 (purinergic receptor P2Y2): P2Y purinoceptor 2

Complex: CAV1-P2RY2 complex
Raft localization was dependent on ATP stimulation and Cav-1 expression. shRNA knockdown of Cav-1 expression decreased nucleotide-induced increases in the intracellular Ca(2+) concentration in 1321N1 and C6 glioma cells without altering TRAP-6 and carbachol Ca(2+) responses. In addition, Cav-1 shRNA knockdown also decreased AKT phosphorylation and altered the kinetics of ERK1/2 activation in 1321N1 cells (PMID: 27129210).
Functions: caveola; G protein-coupled receptor signaling pathway; G protein-coupled purinergic nucleotide receptor signaling pathway; purinergic nucleotide receptor signaling pathway; membrane raft; calcium ion homeostasis; regulation of ERK1 and ERK2 cascade
